GCLC: innate immunity interactions
Curated in InnateDB. Organism: Homo sapiens.

EGR1 interacts with GCLC (physical association; GCLC dna). chromatin immunoprecipitation assay, monocyte, peripheral blood, PMID 19374776
GCLC interacts with ELAVL1 (physical association; GCLC rna). coimmunoprecipitation, epithelial cell, cervical cancer cell line, PMID 19322201; anti bait coimmunoprecipitation, epithelial cell, cervical cancer cell line, PMID 19322201
GCLC interacts with JUN (physical association; GCLC dna). chromatin immunoprecipitation assays, hepatocyte, hepatoma cell line, PMID 19666106
GCLC interacts with POLR2F (transcriptional regulation; GCLC dna). chromatin immunoprecipitation assay, lymphocyte, Burkitt lymphoma cell line, PMID 23994473
NFE2L2 interacts with GCLC (physical association; GCLC dna). unspecified method, PMID 16551616; chromatin immunoprecipitation assays, hepatocyte, hepatoma cell line, PMID 19666106
SP1 interacts with GCLC (physical association; GCLC dna). chromatin immunoprecipitation assay, monocyte, peripheral blood, PMID 19374776